Type: synthetic organic

Targets:
- aurora kinase A [AURKA] (binding, selective; pKi 8.7; human; PROTAC degrader; PMID 41252673)
- aurora kinase A [AURKA] (binding, selective; pIC50 7.7; human; PROTAC degrader; PMID 41252673)
- cereblon [CRBN] (binding; pKi 5.9; human; PROTAC; PMID 41252673)

Ligand: SK5527